MIBiG BGC0001023: myxochromide S1

Organism: Stigmatella aurantiaca (NCBI taxon 41)
Biosynthetic class: NRPS, Type I (thioesterases mchC; release by macrolactonization); PKS, Type I
Locus: AJ698723.2. Evidence linking the locus to the compound: Knock-out studies; Heterologous expression
Annotation: completeness complete, quality questionable.

Compounds
- myxochromide S1: C38H54N6O8, 722.4003 Da; SMILES C\C=C\C=C\C=C\C=C\C=C\C=C\C=C\C(=O)N(C)[C@H]1[C@@H](C)OC(=O)[C@H](CCC(N)=O)NC(=O)[C@H](C)NC(=O)[C@H](C)NC(=O)[C@H](CC(C)C)NC1=O; bioactivity: surfactant; database ids npatlas:NPA01302

Assembly line
Module 1 on mchA (PKS modular): ketosynthase - acyltransferase - dehydratase - enoylreductase - ketoreductase - ACP. iterative
Module 2 on mchB (NRPS type1): condensation (LCL) - adenylation selecting threonine [Structure-based inference [doi:10.1002/cbic.200400282]] - methyltransferase
Module 3 on mchB (NRPS type1): condensation (LCL) - adenylation selecting leucine [Structure-based inference [doi:10.1002/cbic.200400282]] - epimerase
Module 4 on mchC (NRPS type1): condensation (DCL) - adenylation selecting alanine [Structure-based inference [doi:10.1002/cbic.200400282]]
Module 6 on mchC (NRPS type1): condensation (LCL) - adenylation selecting alanine [Structure-based inference [doi:10.1002/cbic.200400282]]
Module 7 on mchC (NRPS type1): condensation (LCL) - adenylation selecting glutamine [Structure-based inference [doi:10.1002/cbic.200400282]]

Genes, in cluster order
- mchA (CAG28678.1): polyketide synthase. role: scaffold biosynthesis (shown by knock-out); domain order PKS_KS(Hybrid-KS) - PKS_AT - PKS_DH - PKS_ER - PKS_KR - PKS_PP
- mchB (CAG29031.1): nonribosomal peptide synthetase (modules 1 and 2). role: scaffold biosynthesis (shown by knock-out); domain order Condensation_LCL - AMP-binding - nMT - PCP - Condensation_LCL - AMP-binding - PCP - Epimerization - TIGR01720
- mchC (CAG29032.1): nonribosomal peptide synthetase (modules 3 to 6). role: scaffold biosynthesis; domain order NRPS-COM_Nterm - Condensation_DCL - AMP-binding - PCP - Condensation_LCL - AMP-binding - PCP - Condensation_LCL - AMP-binding - PCP - Condensation_LCL - AMP-binding - PCP - Thioesterase

References: PMID 15651040, doi:10.1002/cbic.200400282